HRC: pathway-derived functional interactions
Reactome functional interaction network. Organism: Homo sapiens.

- HRC acts on and is acted on by [activation, catalysis, same complex, shared input] FAM20C.
- HRC is acted on by [activation] FAM20A.